DTD2 (Homo sapiens): relations recorded in Comparative Toxicogenomics Database
Gene-to-gene relations here were derived automatically, often by joining two papers through a shared chemical. They need not mean that one gene acts on the other.

DTD2 has its expression controlled by NOG [PMID 27188386].
DTD2 is affected by (-)-epigallocatechin 3-gallate [PMID 22079256]; Arsenic [PMID 25304211]; N(alpha)-methyl-L-tryptophan [PMID 31054353]; all-trans-retinoic acid [PMID 33167477]; benzo[a]pyrene [PMID 27901495]; benzo[e]pyrene [PMID 30157460]; copper(II) sulfate [PMID 19549813]; dorsomorphin [PMID 27188386]; ethyl methanesulfonate [PMID 23649840]; formaldehyde [PMID 23649840]; methapyrilene [PMID 30157460]; methyl methanesulfonate [PMID 23649840]; potassium chromate [PMID 22079256]; quercetin [PMID 21632981]; trichostatin A [PMID 24935251, 26272509, 27188386]; urethane [PMID 28818685]; valproic acid [PMID 23179753, 25979313, 26272509, 27188386]; vorinostat [PMID 27188386].